Text mining of the figure suggests these Homo sapiens genes: JAK1, JAK2, STAT1, JAK3, STAT6

Caption: PD-1 signaling and expression in microglia and neurons. A Mechanisms of PD-1 signaling in microglia. PD-1 inhibits microglial function by recruiting phosphatases SHP-1/SHP-2 to the ITIM/ITSM domain in the PD-1 tail and then inhibiting the RAS-ERK and PI3K-NF-κB signaling pathways. Moreover, PD-1 signaling suppresses IFN-γ-activated M1 microglia polarization by reducing the phosphorylation of STAT1 and the secretion of IL-12, while promoting IL-4-activated M2 microglia polarization by increasing STAT6 phosphorylation. B Mechanisms of PD-1 signaling in neurons. Activation of the PD-1 pathway dampens neuronal excitation via activation of the phosphatase SHP-1/2 and resulting in the downstream modulation of sodium and potassium channels (TREK2 and Kv4.2), as well as GABAA receptors. Moreover, PD-1 signaling regulates mu-opioid receptor (MOR) function through activation of the phosphatase SHP-1. Red lines ending in a bar represent inhibitory signaling, and black arrows indicate positive signaling. Abbreviations: PD-1, programmed cell death protein 1; PD-L1, PD-1 ligand; SHP, Src homology 2 domain-containing protein tyrosine phosphatase; RAS, a small GTPase encoding RAS (retrovirus-associated DNA sequences); ERK, extracellular signal-regulated kinase; PI3K, type I phosphatidylinositol 3-kinase; NF-κB, nuclear factor kappa B; p-STAT 1/6, phosphorylated signal transducer and activator of transcription 1/6; IL, interleukin; IFN-γ, interferon gamma; JAK, Janus kinase; MOR, mu-opioid receptor; TREK2, TWIK-related K+ channel-2; GABAAR, gamma-aminobutyric acid A receptor; Kv4.2, potassium voltage-gated channel subfamily D member 2.
Paper: Emerging Role of PD-1 in the Central Nervous System and Brain Diseases. Junli Zhao, et al. Neurosci Bull. 2021 Aug;37(8):1188-1202. PMC8353059, F3
Pathway figure: Emerging Role of PD-1 in the Central Nervous System and Brain Diseases
